# Cdh2-Ctnna-Ctnnb-Jup-Invs complex
Organism: Mus musculus
Source: CORUM 5.0

Subunits:
- Cdh2
- Ctnna1
- Ctnnb1
- Invs
- Jup